Other Biosynthesis (MetaCyc pathway class)

ModelSEED biochemistry holds 30 reactions in this class.

Pathways whose reactions all fall in this class (5):
- drosopterin and aurodrosopterin biosynthesis (8 reactions)
- eumelanin biosynthesis (9 reactions)
- L-dopa and L-dopachrome biosynthesis (3 reactions)
- methylhalides biosynthesis (plants) (3 reactions)
- pheomelanin biosynthesis (8 reactions)